4-Fluorocyclohexadiene-cis,cis-1,2-diol (cpd15187) in ModelSEED biochemistry

formula C6H7FO2, charge 0, mass 130.0; SMILES O[C@@H]1C=C(F)C=C[C@@H]1O; InChIKey KJQRLBXFCIICPR-NTSWFWBYSA-N

KEGG C16483

Formed in:
- NADH + O2 + H+ + Fluorobenzene => NAD + 4-Fluorocyclohexadiene-cis,cis-1,2-diol (rxn07892, EC 1.14.12.-)
Consumed in:
- NAD + 4-Fluorocyclohexadiene-cis,cis-1,2-diol <=> NADH + H+ + 4-Fluorocatechol (rxn07894, EC 1.3.1.-)